Pathway: protoporphyrin-IX biosynthesis
Organism: Delphinapterus leucas (Beluga whale)

Class: Porphyrin-containing compound metabolism

Sub-pathway: 5-aminolevulinate from glycine
Step 1 of 1: 5-aminolevulinate synthase, non-specific, mitochondrial, gene ALAS1, UniProt Q9XS79, EC 2.3.1.37
  succinyl-CoA + glycine + H(+) => 5-aminolevulinate + CO2 + CoA [RHEA:12921]
  Cofactors: pyridoxal 5'-phosphate
  Location: Mitochondrion inner membrane; Peripheral membrane protein
  Function: Catalyzes the pyridoxal 5'-phosphate (PLP)-dependent condensation of succinyl-CoA and glycine to form aminolevulinic acid (ALA), with CoA and CO2 as by-products.
Step 1 of 1: 5-aminolevulinate synthase, erythroid-specific, mitochondrial, gene ALAS2, UniProt Q9XT75, EC 2.3.1.37
  succinyl-CoA + glycine + H(+) => 5-aminolevulinate + CO2 + CoA [RHEA:12921]
  Cofactors: pyridoxal 5'-phosphate
  Location: Mitochondrion inner membrane; Peripheral membrane protein
  Evidence for the pathway: by similarity
